iACB23LX: Novel high-quality model of A. baumannii ATCC 17978 (BioModels MODEL2309120001): Teichoic acid biosynthesis
Organism: Acinetobacter baumannii ATCC 17978
1 reaction and 2 genes.

1. Undecaprenyl-diphosphatase (UDCPDP)
   H2O + Undecaprenyl diphosphate => 3 H+ + Phosphate + Undecaprenyl phosphate  (cytosol)
   Genes: YP_001085782.1 or YP_001085973.1

Genes: YP_001085782.1, YP_001085973.1